Organism: Homo sapiens
Source: HGNC, mainclass

Members (12):
1. ABCC1, ABCC10, ABCC11, ABCC12, ABCC2, ABCC3, ABCC4, ABCC5, ABCC6, ABCC8, ABCC9, CFTR

Category: ATP binding cassette subfamily C